A KEGG ortholog group

Functional classification
  KEGG Orthology (KO) > Brite Hierarchies > Protein families: signaling and cellular processes > Transporters
  Transporters > Solute carrier family (SLC) > SLC67: Organic cation transporter-like

The ortholog described above: MFS transporter, DHA1 family, solute carrier family 67, member 2
KEGG ortholog K28667
Symbol: SLC67A2, MFSD9

Genes in model organisms
  Homo sapiens (human): SLC67A2
  Mus musculus (house mouse): Slc67a2
  Rattus norvegicus (rat): Slc67a2
  Danio rerio (zebrafish): slc67a2

Cross-references
  TC: 2.A.1.2.72 2.A.1.2.105

References
  Perland E et al. Structural prediction of two novel human atypical SLC transporters, MFSD4A and MFSD9, and their neuroanatomical distribution in mice. PLoS One 12:e0186325 (2017) doi:10.1371/journal.pone.0186325
